Pathway figure: Progression of SARS-CoV-2 infection and inflammation
Paper: Recovery scenario and immunity in COVID-19 disease: A new strategy to predict the potential of reinfection. Zahra Khoshkam, et al. J Adv Res. 2021 Jan 5  PMC7832464, F2
Possible Homo sapiens genes, matched automatically to the figure's text: ACE2, ADAM17, IL1B, FCN1

Caption: Progression of SARS-CoV-2 infection and inflammation. (A) Mild infection and innate immunity responses. SARS-CoV-2 entry and replication may cause primary inflammation through the release of pro-inflammatory cytokines produced by cellular damage and ADAM17-mediated shedding of sACE2, and activation of the interferon pathway. Mild infection possibly occurs before seroconversion and the production of neutralizing IgG. ADE response does not appear in this stage and subsequent events including ACE2 shedding and down-regulation, neutralizing activity of soluble ACE2, low level of inflammation, recruitment of cytotoxic immune cells, activation of innate immune responses, and activity of tissue-resident macrophages may lead to final viral clearance and recovery. (B) Severe infection and cytokine storm. Increased viral replication leads to the upregulation of inflammation and tissue damage, which recruits more immune cells to the infected area. This coincides with seroconversion and development of neutralizing antibodies, resulted in FcR-mediated ADE response upon generation of antibody-virus complexes. ADE response could cause a cytokine storm and may lead to severe lymphopenia via increased infiltration of lymphocytes and finally causes severe damage to immune cells and infected tissue.
